Multiomics-Identified Intervention to Restore Ethanol-Induced Dysregulated Proteostasis and Secondary Sarcopenia in Alcoholic Liver Disease
Multiomics-Identified Intervention to Restore Ethanol-Induced Dysregulated Proteostasis and Secondary Sarcopenia in Alcoholic Liver Disease. Shashi Shekhar Singh, et al. Cell Physiol Biochem. ;55(1):91-116. PMC8195260, F2

Regulatory networks in ethanol treated myotubes identify HMB targets. (A). Integrated network of the proteome from ethanol-treated myotubes of HMB targets- mTORC1 signaling with nodes including mitochondrial dysfunction, p70S6k signaling, AMPK signaling, and senescence pathways connected via shared molecules. (B). Integrated network of IGF-1 signaling pathway in ethanol treated myotubes. N= 3 biological replicates for untreated and ethanol-treated myotubes. Significance for proteomics and transcriptomics expression levels for cells was limited to p<0.05. Significance for pathway enrichment analysis was limited to -log(p-value)= > 1.3.

Automatic matches of the figure's words to Homo sapiens gene names (unchecked): PLD2, ATG13, EIF4E, MTOR, BAD, TSC2, TSC1, RHEB, INSR, EIF4B, PDK1, RHO, PXN, ELF3, STAT3
Automatic matches of the figure's words to Mus musculus gene names (unchecked): Pld2, Atg13, Eif4e, Mtor, Bad, Tsc2, Tsc1, Rheb, ras, Insr, Eif4b, Pdk1, Rho, Pxn, Elf3, pma, If3, Stat3
